Organism: Homo sapiens
Source: PhosphoSitePlus regulatory sites

Modified sites with a known effect (3):
- S10 phosphorylation: RKGKKRHsSSSSQSS | domain ICAP-1_inte_bdg | function: intracellular localization | note: regulates localization of itself and of KRIT1 | PMID 32005669
- S25 phosphorylation: EISTKSKsVDSSLGG | domain ICAP-1_inte_bdg | function: intracellular localization | note: regulates localization of itself and of KRIT1 | PMID 32005669
- T38 phosphorylation: GGLSRSStVASLDTD | domain ICAP-1_inte_bdg | function: activity, inhibited | process: cell adhesion, altered | note: A T38D mutation is defective in cell spreading, while a T38A mutation stimulates cell spreading. | PMID 9813144

Protein: ITGB1BP1 (integrin subunit beta 1 binding protein 1)
Protein type: Cell adhesion; Motility/polarity/chemotaxis
UniProt: O14713
